V-type proton ATPase subunit B, brain isoform (gene ATP6V1B2, UniProt P21281, HMDBP01401, locus 8p21.3); also called Endomembrane proton pump 58 kDa subunit, HO57, V-ATPase subunit B 2, Vacuolar proton pump subunit B 2

Organism: Homo sapiens
Type: enzyme
Location: Endomembrane system; Melanosome; Peripheral membrane protein
General function: Involved in ATP binding
Specific function: Non-catalytic subunit of the peripheral V1 complex of vacuolar ATPase. V-ATPase is responsible for acidifying a variety of intracellular compartments in eukaryotic cells
Domains: ATP-synt_ab (PF00006), ATP-synt_ab_C (PF00306), ATP-synt_ab_N (PF02874)

Associated metabolites
Adenosine triphosphate; ADP; Phosphate; Water

Gene Ontology
Component: macromolecular complex; protein complex; proton-transporting v-type atpase, v1 domain; proton-transporting two-sector atpase complex, catalytic domain; proton-transporting two-sector atpase complex
Function: monovalent inorganic cation transmembrane transporter activity; hydrolase activity, acting on acid anhydrides, catalyzing transmembrane movement of substances; hydrogen ion transmembrane transporter activity; inorganic cation transmembrane transporter activity; transporter activity; cation transmembrane transporter activity; hydrolase activity, acting on acid anhydrides; ion transmembrane transporter activity; substrate-specific transmembrane transporter activity; transmembrane transporter activity; binding; catalytic activity; hydrolase activity; hydrogen ion transporting atp synthase activity, rotational mechanism; proton-transporting atpase activity, rotational mechanism; nucleoside binding; purine nucleoside binding; adenyl nucleotide binding; adenyl ribonucleotide binding; atp binding
Process: purine nucleoside triphosphate metabolic process; atp metabolic process; purine ribonucleoside triphosphate metabolic process; hydrogen transport; proton transport; atp biosynthetic process; atp synthesis coupled proton transport; metabolic process; nitrogen compound metabolic process; cellular nitrogen compound metabolic process; nucleobase, nucleoside, nucleotide and nucleic acid metabolic process; nucleobase, nucleoside and nucleotide metabolic process; nucleoside phosphate metabolic process; nucleotide metabolic process; purine nucleotide metabolic process; purine nucleotide biosynthetic process; purine nucleoside triphosphate biosynthetic process; purine ribonucleoside triphosphate biosynthetic process; establishment of localization; transport

References
PMID 14702039, PMID 15489334, PMID 17081065, PMID 12643545, PMID 1373501, PMID 7945239, PMID 7706273, PMID 2145275